Organism: Burkholderia ambifaria (strain ATCC BAA-244 / DSM 16087 / CCUG 44356 / LMG 19182 / AMMD) (Burkholderia cepacia (strain AMMD))

Sub-pathway: L-leucine from 3-methyl-2-oxobutanoate
Step 1 of 4: 2-isopropylmalate synthase, gene leuA (Bamb_2298), UniProt Q0BDB9, EC 2.3.3.13
  3-methyl-2-oxobutanoate + acetyl-CoA + H2O = (2S)-2-isopropylmalate + CoA + H(+) [RHEA:21524]
  Cofactors: Mn(2+)
  Location: Cytoplasm
  Function: Catalyzes the condensation of the acetyl group of acetyl-CoA with 3-methyl-2-oxobutanoate (2-ketoisovalerate) to form 3-carboxy-3-hydroxy-4-methylpentanoate (2-isopropylmalate).
  Evidence for the pathway: by sequence model
Step 2 of 4: 3-isopropylmalate dehydratase large subunit, gene leuC (Bamb_3340), UniProt Q0BAC8, EC 4.2.1.33
  (2R,3S)-3-isopropylmalate = (2S)-2-isopropylmalate [RHEA:32287]
  Cofactors: [4Fe-4S] cluster
  Evidence for the pathway: by sequence model
Step 2 of 4: 3-isopropylmalate dehydratase small subunit, gene leuD (Bamb_3342), UniProt Q0BAC6, EC 4.2.1.33
  (2R,3S)-3-isopropylmalate = (2S)-2-isopropylmalate [RHEA:32287]
  Evidence for the pathway: by sequence model

Pathway: L-leucine biosynthesis (amino-acid biosynthesis) in Burkholderia ambifaria (strain ATCC BAA-244 / DSM 16087 / CCUG 44356 / LMG 19182 / AMMD) (Burkholderia cepacia (strain AMMD)).
